ANKZF1: innate immunity interactions
Curated in InnateDB. Organism: Homo sapiens.

APP interacts with ANKZF1 (physical association). protein array, PMID 21832049